Organism: Homo sapiens
Source: Almen2009, classes

Members (19):
AATK, ATR, BRSK1, BRSK2, CAMK2A, CAMK2B, CAMK2G, CASK, DCLK3, EIF2AK3, ERN1, LMTK2, MAPKAPK5, NIM1K, TAOK2, TSSK1B, TSSK2, ULK4, VRK2

Category: 2.7.11